Target family: Alkaline ceramidases
Class: enzyme

Members:
- alkaline ceramidase 1: ACER1 (alkaline ceramidase 1)
- alkaline ceramidase 2: ACER2 (alkaline ceramidase 2)
- alkaline ceramidase 3: ACER3 (alkaline ceramidase 3)